Reaction: H2O + N-Acetyl-L-threonine <-> L-Threonine + Acetate (SABIO-RK)

Lactococcus lactis subsp. cremoris: aminoacylase (EC 3.5.1.14), Q9AH13. Source: Purification and characterisation of a lactococcal aminoacylase (PMID 12682714).
  - N-Acetyl-L-threonine + H2O => Acetate + L-Threonine; rate law Michaelis-Menten; recombinant; pH 7, 30 °C; concentration(N-Acetyl-L-threonine) 0.001 to 0.04 M, concentration(unknown compound) 0.02 mg/ml, Vmax 0.003057 ± 0.0002467 mol s^-1 g^-1, Km(N-Acetyl-L-threonine) 0.004 ± 0.0008 M